A pathway in Homo sapiens.

Interactions:
- nsp3 leads to MACROD1 (PMID 34519429)
- nsp3 leads to MACROH2A1 (PMID 34519429)
- nsp3 leads to PARP9 (PMID 34519429)
- nsp3 leads to ISG15 (PMID 34519429)
- nsp3 leads to UBB (PMID 34519429)
- nsp3 leads to PAIP1 (hijacks; PMID 34519429)
- nsp3 leads to UBA52 (PMID 34519429)
- nsp3 leads to UBC (PMID 34519429)
- nsp3 leads to GDAP2 (PMID 34519429)
- nsp3 leads to MACROD2 (PMID 34519429)
- nsp3 leads to MACROH2A1 (MACROH2A2) (PMID 34519429)
- nsp3 leads to PARP14 (PMID 34519429)
- nsp1 leads to 40S (hijacks; PMID 34519429)
- nsp1 leads to 43S (PMID 34519429)
- nsp1 leads to 80S (PMID 34519429)
- nsp13 leads to AQR (PMID 34519429)
- nsp13 leads to UPF1
- nsp13 leads to IGHMBP2 (PMID 34519429)
- UPF1 leads to UPF2 (PMID 34519429)
- PF-07321332 (Pfizer PAXLOVID) inhibits nsp5 (PMID 34502033)
- nsp5 cleaves TAB1 (PMID 33372854)
- nsp5 cleaves NLRP12 (PMID 33372854)
- nsp16 leads to CMTR1 (PMID 34519429)
- nsp16 leads to MRM2 (PMID 34519429)
- Spike leads to ACE2 (PMID 34519429)
- Spike leads to NRP1 (PMID 34519429)
- ACE2 leads to SLC6A19 (PMID 34519429)
- orf3a (6) leads to APOA1 (PMID 34519429)
- E leads to MPP5 (PALS1) (PMID 34519429)
- orf9b leads to TOMM70 (PMID 34519429)

Genes and proteins (35): ISG15, nsp13, APOA1, E, PARP14, UBA52, S, UBB, PAIP1, PARP9, nsp3, CMTR1, NRP1, ACE2, 9b, SLC6A19, PALS1, MRM2, MACROD1, 6, nsp1, IGHMBP2, UBC, GDAP2, MACROD2, TOMM70, nsp16, MACROH2A1, UPF1, AQR, MACROH2A2, UPF2, nsp5, TAB1, NLRP12

Metabolites: PF-07321332 (Pfizer PAXLOVID) (DrugBank DB16691)

This is the pathway: COVID-19 structural coverage map
Organism: Homo sapiens. WikiPathways WP5145.
Classified as: infectious disease pathway; COVID-19

This pathway summarizes the structural relationships (mimicking or hijacking) between COVID-19 (SARS-CoV-2) viral proteins and human proteins.

Diagram labels: mimics; hijacks
References:
- Ahmad B et al. (2021) Exploring the Binding Mechanism of PF-07321332 SARS-CoV-2 Protease Inhibitor through Molecular Dynamics and Binding Free Energy Simulations. Int J Mol Sci. PMID 34502033
- Moustaqil M et al. (2021) SARS-CoV-2 proteases PLpro and 3CLpro cleave IRF3 and critical modulators of inflammatory pathways (NLRP12 and TAB1): implications for disease presentation across species. Emerg Microbes Infect. PMID 33372854
- O'Donoghue SI et al. (2021) SARS-CoV-2 structural coverage map reveals viral protein assembly, mimicry, and hijacking mechanisms. Mol Syst Biol. PMID 34519429